One subsystem of Larocque2014 - Clostridium metabolic network reconstruction (BioModels MODEL1407050000), a genome-scale metabolic model of Clostridioides difficile 630: 17 reactions.

1. UDP-N-acetylglucosamine-enolpyruvate Transport
   phosphoenolpyruvate [cytosol] + H2O [cytosol] + UDP-N-acetylglucosamine-enolpyruvate [extracellular] → pyruvate [cytosol] + phosphate [cytosol] + UDP-N-acetylglucosamine-enolpyruvate [cytosol]

2. Galactitol pep transporter
   phosphoenolpyruvate [cytosol] + galactitol [extracellular] → pyruvate [cytosol] + galactitol-1-phosphate [cytosol]

3. maltose transport phosphotranferase
   phosphoenolpyruvate [cytosol] + maltose [extracellular] → pyruvate [cytosol] + maltose 6-phosphate [cytosol]

4. trehalose transport phosphotranferase
   phosphoenolpyruvate [cytosol] + trehalose [extracellular] → pyruvate [cytosol] + trehalose 6-phosphate [cytosol]

5. PEP dependant alpha-D-mannose Transport
   phosphoenolpyruvate [cytosol] + alpha-D-mannose [extracellular] → pyruvate [cytosol] + D-mannose 6-phosphate [cytosol]

6. alpha-D-glucose transport phosphotranferase
   phosphoenolpyruvate [cytosol] + alpha-D-glucose [extracellular] → pyruvate [cytosol] + alpha-D-glucose 6-phosphate [cytosol]

7. 2-O-(6-phospho-alpha-D-mannosyl)-D-glycerate Transport
   phosphoenolpyruvate [cytosol] + H2O [cytosol] + 2-O-(6-phospho-alpha-D-mannosyl)-D-glycerate [extracellular] → pyruvate [cytosol] + phosphate [cytosol] + 2-O-(6-phospho-alpha-D-mannosyl)-D-glycerate [cytosol]

8. cellobiose transport phosphotranferase
   phosphoenolpyruvate [cytosol] + cellobiose [extracellular] → pyruvate [cytosol] + cellobiose 6-phosphate [cytosol]

9. D-fructose transport phosphotransferase
   phosphoenolpyruvate [cytosol] + D-fructose [extracellular] → pyruvate [cytosol] + D-fructose-6-phosphate [cytosol]

10. sucrose transport phosphotranferase
   phosphoenolpyruvate [cytosol] + sucrose [extracellular] → pyruvate [cytosol] + sucrose-6-phosphate [cytosol]

11. D-glucosamine transporter
   phosphoenolpyruvate [cytosol] + N-acetyl-beta-D-glucosamine [extracellular] → pyruvate [cytosol] + N-acetyl-D-glucosamine-6-phosphate [cytosol]

12. mannitol transport phosphotranferase
   phosphoenolpyruvate [cytosol] + mannitol [extracellular] → pyruvate [cytosol] + mannitol-1-phosphate [cytosol]

13. diacetylchitobiose transport phosphotranferase
   phosphoenolpyruvate [cytosol] + diacetylchitobiose [extracellular] → pyruvate [cytosol] + 2 H+ [cytosol] + diacetylchitobiose-6-phosphate [cytosol]

14. Tagatose transport, EC 2.7.1.69
   phosphoenolpyruvate [cytosol] + tagatose [extracellular] → pyruvate [cytosol] + tagatose-6-phosphate [cytosol]

15. D-sorbitol transport phosphotranferase
   phosphoenolpyruvate [cytosol] + D-sorbitol [extracellular] → pyruvate [cytosol] + D-sorbitol-6-phosphate [cytosol]

16. D-glucose transport phosphotranferase
   phosphoenolpyruvate [cytosol] + beta-D-glucose [extracellular] → pyruvate [cytosol] + beta-D-glucose-6-phosphate [cytosol]

17. L-fuculose PTS transporter
   phosphoenolpyruvate [cytosol] + L-fuculose [extracellular] → pyruvate [cytosol] + L-fuculose 1-phosphate [cytosol]

Subsystem: PEP-dependent transporter